Caption: Mechanisms of the estrogen signaling pathway. ❶ Classical genomic estrogen signaling pathway: Estrogen and nuclear‐localized ER (E‐nER) along with their recruited co‐regulator bind to the estrogen response element of estrogen‐responsive genes, leading to the subsequent activation of gene transcription and regulating cell growth and development. ❷ Nonclassical genomic estrogen signaling pathway: The E‐nER complex activates estrogen‐responsive gene transcription through the involvement of specific transcription factors, such as SP‐1, AP‐1, and NF‐κB. ❸ Nongenomic estrogen signaling pathway: Upon the binding of estrogen with membrane‐localized ER (E‐mER), the E‐mER complex engages in interaction with membrane‐associated proteins, such as G protein‐coupled receptors or membrane‐based ion channels that later trigger the activation of downstream intracellular signaling pathways, such as PI3K/AKT/mTOR and RAS/RAF/MEK/ERK pathway. Subsequently, these activated pathways phosphorylate mER, transcription factors, or co‐regulators to regulate cellular growth, differentiation, and other estrogen‐mediated effects. ❹ Ligand‐independent estrogen signaling pathway: coupling with growth factor and its tyrosine kinase receptors on common downstream signaling pathways, PI3K/AKT/mTOR and RAS/RAF/MEK/ERK pathways disturb estrogen signaling and abnormal expression of estrogen‐responsive gene, resulting in uncontrolled cellular proliferation or developing resistance to estrogen‐targeted treatment. ER, estrogen receptor α; NF‐κB, nuclear factor κB; SP‐1, stimulating protein‐1
Paper: The role of UPR‐related long noncoding RNAs in development of endocrine resistance in breast cancer. Wen Liu, et al. Int J Cancer. 2025 Aug 01;157(12). PMC12541571, F1
Pathway figure: The estrogen signaling pathway
